L-isoleucine biosynthesis in Nicotiana plumbaginifolia (Leadwort-leaved tobacco) (Tex-Mex tobacco)

Class: Amino-acid biosynthesis

Sub-pathway: L-isoleucine from 2-oxobutanoate
Step 1 of 4: Acetolactate synthase small subunit 1, chloroplastic, UniProt Q9SMC2
  Location: Plastid, chloroplast
  Function: Regulatory subunit of acetohydroxy-acid synthase. Probably involved in feedback inhibition by branched-chain amino acids. Not involved in herbicide tolerance.
